2,4,5-trihydroxyphenylalanine quinone
Homo sapiens, Comparative Toxicogenomics Database, MeSH C086758

2,4,5-trihydroxyphenylalanine quinone results in increased activity of protein:
- AOC1 (PMID 12072962)

Interactions in context:
- [AOC1 protein binds to AOC1 protein] which binds to 2,4,5-trihydroxyphenylalanine quinone (PMID 12072962)
